MNXR177325: RXN-8798.c

Reaction: NADP(+) + 13(1)-Oxo-Mg-protoporphyrin IX 13-monomethyl ester = NADPH + 13(1)-Hydroxy-Mg-protoporphyrin IX 13-monomethyl ester
Not balanced or not checked.
Compounds:
- NADP(+) (MNXM5; chebi:58349), C21H25N7O17P3, charge -3, SMILES NC(=O)C1=CC=C[N+]([C@@H]2O[C@H](COP(=O)([O-])OP(=O)([O-])OC[C@H]3O[C@@H](N4C=NC5=C4N=CN=C5N)[C@H](OP(=O)([O-])[O-])[C@@H]3O)[C@@H](O)[C@H]2O)=C1
- 13(1)-Oxo-Mg-protoporphyrin IX 13-monomethyl ester (MNXM90592; seedM:cpd08630), C35H30MgN4O5, charge -2, SMILES C=CC1=C(C)C2=N/C1=C\C1=C(C)C(C([O-])=CC(=O)OC)=C3/C=C4\N=C(/C=C5/C(C)=C(C=C)/C(=C/2)N5[Mg]N13)C(C)=C4CCC(=O)[O-]
- NADPH (MNXM738702; chebi:57783), C21H26N7O17P3, charge -4, SMILES NC(=O)C1=CN([C@@H]2O[C@H](COP(=O)([O-])OP(=O)([O-])OC[C@H]3O[C@@H](N4C=NC5=C4N=CN=C5N)[C@H](OP(=O)([O-])[O-])[C@@H]3O)[C@@H](O)[C@H]2O)C=CC1
- 13(1)-Hydroxy-Mg-protoporphyrin IX 13-monomethyl ester (MNXM90591; seedM:cpd08629), C35H33MgN4O5, charge -1, SMILES C=CC1=C(C)C2=N/C1=C\C1=C(C)C(C(O)CC(=O)OC)=C3/C=C4\N=C(/C=C5/C(C)=C(C=C)/C(=C/2)N5[Mg]N13)C(C)=C4CCC(=O)[O-]
EC numbers: 1.14.13.-

The same reaction in each source database:
- ModelSEED rxn25161 (RXN-8798.c): NADPH + 13(1)-Hydroxy-Mg-protoporphyrin IX 13-monomethyl ester = NADP + 4 H+ + 13(1)-Oxo-Mg-protoporphyrin IX 13-monomethyl ester
